Pathway figure: Gut flora metabolism of phosphatidylcholine promotes cardiovascular disease
Paper: Gut flora metabolism of phosphatidylcholine promotes cardiovascular disease. Zeneng Wang, et al. Nature. 2011 Apr 7;472(7341):57-63. PMC3086762, F6
Automatic matches of the figure's words to Homo sapiens gene names (unchecked): ATIC

Caption: Schematic summary illustrating newly discovered pathway for gut flora mediated generation of pro-atherosclerotic metabolite from dietary PC.
